Pathway figure: Targeting JWA for Cancer Therapy: Functions, Mechanisms and Drug Discovery
Paper: Targeting JWA for Cancer Therapy: Functions, Mechanisms and Drug Discovery. Kun Ding, et al. Cancers (Basel). 2022 Oct;14(19):4655. PMC9564207, F3
Text mining of the figure suggests these Homo sapiens genes: GC, CDK12, BCL2, CXCR2, SP1, XRCC1, UQCRC2, MMP2, BAX
Text mining of the figure suggests these Mus musculus genes: ti, Gc, Cdk12, Bcl2, Cxcr2, Sp1, Xrcc1, Uqcrc2, Mmp2, Bax

Caption: Molecular mechanisms of JWA in cancer. (A) Genetic susceptibility: JWA can act as a biomarker and therapeutic target. Mutations in the JWA promoter region (−76G > C) lead to genomic stability and reduce expression of the oncogene JWA, thereby increasing the incidence of cancers (leukaemia, oesophageal cancer, gastric cancer) in the population. (B) Angiogenesis: JWA inhibits angiogenesis and subsequent metastasis in gastric cancer and melanoma by the specific mechanism that JWA ubiquitinates and degrades SP1 expression, thus suppressing the transcription of MMP2 and intergrin αvβ3. (C) Tumor metastasis: JWA suppresses metastasis involving multiple signaling pathways, including inhibition of receptor-dependent (HER2 and CXCR4) PI3K/AKT activation, regulation of microfilament depolymerization and reorganization, and inhibition of the EMT process. (D) Chemotherapy resistance: in cisplatin-resistant gastric cancer cells, JWA is involved in reversing the chemoresistance process by blocking the XRCC1-dependent DNA repair pathway and promoting the DR4 receptor-dependent apoptosis pathway. (E) Tumor metabolism: JWA enhances cellular oxidative phosphorylation and inhibits the glycolytic process through the AMPK/FOXO3a signaling pathway, thereby participating in the metabolic reprogramming of cancer cells. (F) Apoptosis: JWA promotes cell apoptosis and inhibits cell proliferation in cancer through the mitochondrial apoptosis pathway and cell cycle arrest.
